S4a-S4a:*-O1d:C1b+O1d+O1d-C1b+O1d+O1d
KEGG reaction class RC00580 (atom-type changes at the reaction centre, the different atoms and the matched atoms)

## Substrate-product pairs
- Taurine / Hypotaurine
- L-Cysteate / 3-Sulfino-L-alanine

## Reactions
- L-Cysteate + NADH + H+ <=> 3-Sulfino-L-alanine + H2O + NAD+ (R02434)
- Hypotaurine + NADPH + H+ + Oxygen <=> Taurine + NADP+ + H2O (R12959)

## Pathways
- Taurine and hypotaurine metabolism (rn00430)
- Metabolic pathways (rn01100)

## Orthologs
- dimethylaniline monooxygenase (N-oxide forming) / hypotaurine monooxygenase [EC:1.14.13.8 1.8.1.-] (K00485)
